A compound

[Properties]
* Formula: C22H20O6
* Exact mass: 380.126
* Mol weight: 380.3906

The compound described above: Rubrophen
KEGG compound C14612
Also called: 4-[Bis(4-hydroxy-3-methoxyphenyl)methylene]-2-methoxy-2,5-cyclohexadien-1-one

[Cross-references]
* CAS: 5664-34-6
* PubChem: 17395612
* ChEBI: 34955
* NIKKAJI: J2.788.571C
